Ubiad1, UbiA prenyltransferase domain containing 1 (Rattus norvegicus)

Lipid-related gene in the LIPID MAPS Proteome Database (LMP013365). Gene ID 313706. UniProt D3ZG27.

Synonyms: RGD1309588;
Alternate names: ubiA prenyltransferase domain-containing protein 1;
Map Location: 5q36
EC Number: 2.5.1.-;
Function: Prenyltransferase that mediates the formation of menaquinone-4 (MK-4) and coenzyme Q10. MK-4 is a vitamin K2 isoform required for endothelial cell development. Mediates the conversion of phylloquinone (PK) into MK-4, probably by cleaving the side chain of phylloquinone (PK) to release 2-methyl-1,4- naphthoquinone (menadione; K3) and then prenylating it with geranylgeranyl pyrophosphate (GGPP) to form MK-4. Also plays a role in cardiovascular development independently of MK-4 biosynthesis, by acting as a coenzyme Q10 biosyntetic enzyme: coenzyme Q10, also named ubiquinone, plays a important antioxidant role in the cardiovascular system. Mediates biosynthesis of coenzyme Q10 in the Golgi membrane, leading to protect cardiovascular tissues from NOS3/eNOS-dependent oxidative stress (By similarity)
Pathway: Cofactor biosynthesis; ubiquinone biosynthesis.
Pathway: Quinol/quinone metabolism; menaquinone biosynthesis.
Similarity: Belongs to the UbiA prenyltransferase family
Subcellular Location: Endoplasmic reticulum membrane {ECO:0000250}; Multi-pass membrane protein . Golgi apparatus membrane ; Multi-pass membrane protein {ECO:0000250}. Mitochondrion .
Subunit: Interacts with HMGCR and SOAT1
GO function: antioxidant activity (ISS); prenyltransferase activity (ISS)
GO process: cardiovascular system development (ISS); endothelial cell development (ISS); menaquinone biosynthetic process (ISS); ubiquinone biosynthetic process (ISS); vitamin K biosynthetic process (ISS)
GO component: endoplasmic reticulum (ISS); integral component of Golgi membrane (ISS); mitochondrion (IEA); nucleus (IEA)
Domains: UbiA prenyltransferase domain containing protein 1; UbiA prenyltransferase family